Biotin biosynthesis in Paenarthrobacter aurescens (strain TC1)

Class: Cofactor biosynthesis

Sub-pathway: biotin from 7,8-diaminononanoate
Step 2 of 2: Biotin synthase, gene bioB (AAur_1091), UniProt A1R3R7, EC 2.8.1.6
  (4R,5S)-dethiobiotin + (sulfur carrier)-SH + 2 reduced [2Fe-2S]-[ferredoxin] + 2 S-adenosyl-L-methionine = (sulfur carrier)-H + biotin + 2 5'-deoxyadenosine + 2 L-methionine + 2 oxidized [2Fe-2S]-[ferredoxin] [RHEA:22060]
  Cofactors: [4Fe-4S] cluster, [2Fe-2S] cluster
  Function: Catalyzes the conversion of dethiobiotin (DTB) to biotin by the insertion of a sulfur atom into dethiobiotin via a radical-based mechanism.
  Evidence for the pathway: by sequence model
